MNXR158017: 3 hydroxyacyl CoA dehydrogenase 3 oxo 5Z dodedecenyl CoA

Reaction: S 3 hydroxy 5Z dodedecenyl CoA + NAD(+) = 3 oxo 5Z dodedecenyl CoA + NADH
Not balanced or not checked.

The same reaction in each source database:
- BiGG HACD23i (3 hydroxyacyl CoA dehydrogenase 3 oxo 5Z dodedecenyl CoA): H+ + Nicotinamide adenine dinucleotide - reduced + 3 oxo  5Z  dodedecenyl CoA = Nicotinamide adenine dinucleotide + S  3 hydroxy  5Z  dodedecenyl CoA
